iWFL_1372: tRNA Charging
Organism: Escherichia coli W
22 reactions and 24 genes.

1. Alanyl-tRNA synthetase, EC 6.1.1.7
   L-Alanine + ATP + TRNA(Ala) -> L-Alanyl-tRNA(Ala) + AMP + Diphosphate  (cytosol)
   Genes: alaS
   MetaNetX MNXR95701

2. Arginyl-tRNA synthetase, EC 6.1.1.19
   L-Arginine + ATP + TRNA(Arg) -> AMP + L-Arginyl-tRNA(Arg) + Diphosphate  (cytosol)
   Genes: argS
   KEGG R03646; MetaNetX MNXR95950

3. Asparaginyl-tRNA synthetase, EC 6.1.1.22
   L-Asparagine + ATP + TRNA Asn -> AMP + L-Asparaginyl-tRNA(Asn) + Diphosphate  (cytosol)
   Genes: asnS
   KEGG R03648; MetaNetX MNXR96064

4. Aspartyl-tRNA synthetase, EC 6.1.1.12, 6.1.1.23
   L-Aspartate + ATP + TRNA(Asp) -> AMP + L-Aspartyl-tRNA(Asp) + Diphosphate  (cytosol)
   Genes: aspS
   KEGG R05577; MetaNetX MNXR96101

5. Cysteinyl-tRNA synthetase, EC 6.1.1.16, 6.1.1.15
   ATP + L-Cysteine + TRNA(Cys) -> AMP + L-Cysteinyl-tRNA(Cys) + Diphosphate  (cytosol)
   Genes: cysS
   KEGG R03650; MetaNetX MNXR97018

6. Glutaminyl-tRNA synthetase, EC 6.1.1.18
   ATP + L-Glutamine + TRNA(Gln) -> AMP + L-Glutaminyl-tRNA(Gln) + Diphosphate  (cytosol)
   Genes: glnS
   KEGG R03652; MetaNetX MNXR100257

7. Glycyl-tRNA synthetase, EC 6.1.1.14
   ATP + Glycine + TRNA(Gly) -> AMP + Glycyl-tRNA(Gly) + Diphosphate  (cytosol)
   Genes: glyS and glyQ
   KEGG R03654; MetaNetX MNXR100365

8. Histidyl-tRNA synthetase, EC 6.1.1.21
   ATP + L-Histidine + TRNA(His) -> AMP + L-Histidyl-tRNA(His) + Diphosphate  (cytosol)
   Genes: hisS
   KEGG R03655; MetaNetX MNXR100643

9. Isoleucyl-tRNA synthetase, EC 6.1.1.5
   ATP + L-Isoleucine + TRNA(Ile) -> AMP + L-Isoleucyl-tRNA(Ile) + Diphosphate  (cytosol)
   Genes: ileS
   KEGG R03656; MetaNetX MNXR100820

10. Leucyl-tRNA synthetase, EC 6.1.1.4
   ATP + L-Leucine + TRNA(Leu) -> AMP + L-Leucyl-tRNA(Leu) + Diphosphate  (cytosol)
   Genes: leuS
   KEGG R03657; MetaNetX MNXR101053

11. Methionyl-tRNA synthetase, EC 6.1.1.10
   ATP + L-Methionine + TRNA(Met) -> AMP + L-Methionyl-tRNA (Met) + Diphosphate  (cytosol)
   Genes: metG
   KEGG R03659; MetaNetX MNXR101488

12. Methionyl-tRNA formyltransferase, EC 2.1.2.9
   10-Formyltetrahydrofolate + L-Methionyl-tRNA (Met) -> N-Formylmethionyl-tRNA + H+ + 5,6,7,8-Tetrahydrofolate  (cytosol)
   Genes: fmt
   KEGG R03940; MetaNetX MNXR99604

13. Phenylalanyl-tRNA synthetase, EC 6.1.1.20
   ATP + L-Phenylalanine + TRNA(Phe) -> AMP + L-Phenylalanyl-tRNA(Phe) + Diphosphate  (cytosol)
   Genes: pheT and pheS
   KEGG R03660; MetaNetX MNXR102634

14. Lysyl-tRNA synthetase, EC 6.1.1.6
   ATP + L-Lysine + TRNA(Lys) -> AMP + L-Lysine-tRNA (Lys) + Diphosphate  (cytosol)
   Genes: lysU or lysS
   KEGG R03658; MetaNetX MNXR101264

15. Prolyl-tRNA synthetase, EC 6.1.1.15
   ATP + L-Proline + TRNA(Pro) -> AMP + Diphosphate + L-Prolyl-tRNA(Pro)  (cytosol)
   Genes: proS
   KEGG R03661; MetaNetX MNXR103208

16. Seryl-tRNA synthetase, EC 6.1.1.11
   ATP + L-Serine + TRNA(Ser) -> AMP + Diphosphate + L-Seryl-tRNA(Ser)  (cytosol)
   Genes: serS
   KEGG R03662; MetaNetX MNXR104350

17. Seryl-tRNA synthetase (selenocystein), EC 6.1.1.11
   ATP + L-Serine + TRNA(SeCys) -> AMP + Diphosphate + L-Seryl-tRNA(Sec)  (cytosol)
   Genes: serS
   MetaNetX MNXR104309

18. Selenocysteine synthase, EC 2.9.1.1
   Selenophosphate + L-Seryl-tRNA(Sec) -> H+ + Phosphate + L-Selenocysteinyl-tRNA(Sec)  (cytosol)
   Genes: selA
   KEGG R08219; MetaNetX MNXR104314

19. Tryptophanyl-tRNA synthetase, EC 6.1.1.2
   ATP + TRNA(Trp) + L-Tryptophan -> AMP + Diphosphate + L-Tryptophanyl-tRNA(Trp)  (cytosol)
   Genes: trpS
   KEGG R03664; MetaNetX MNXR104948

20. Tyrosyl-tRNA synthetase, EC 6.1.1.1
   ATP + TRNA(Tyr) + L-Tyrosine -> AMP + Diphosphate + L-Tyrosyl-tRNA(Tyr)  (cytosol)
   Genes: tyrS
   KEGG R02918; MetaNetX MNXR105001

21. Valyl-tRNA synthetase, EC 6.1.1.9
   ATP + TRNA(Val) + L-Valine -> AMP + Diphosphate + L-Valyl-tRNA(Val)  (cytosol)
   Genes: valS
   KEGG R03665; MetaNetX MNXR105186

22. Threonyl-tRNA synthetase, EC 6.1.1.3
   ATP + L-Threonine + TRNA(Thr) -> AMP + Diphosphate + L-Threonyl-tRNA(Thr)  (cytosol)
   Genes: thrS
   KEGG R03663; MetaNetX MNXR104848

Genes: alaS, argS, asnS, aspS, cysS, fmt, glnS, glyS, glyQ, hisS, ileS, leuS, metG, pheT, pheS, lysU, lysS, proS, selA, serS, trpS, tyrS, valS, thrS